Reaction: UDPglucose:isovitexin 2''-O-beta-D-glucosyltransferase
KEGG reaction R03686

[Equation]
UDP-glucose + Isovitexin <=> Isovitexin 2''-O-beta-D-glucoside + UDP

[Compounds]
* UDP (C00015, C9H14N2O12P2)
* UDP-glucose (C00029, C15H24N2O17P2)
* Isovitexin (C01714, C21H20O10)
* Isovitexin 2''-O-beta-D-glucoside (C04199, C27H30O15)

[Substrate-product pairs]
* UDP / UDP-glucose (RC00005)
* Isovitexin / Isovitexin 2''-O-beta-D-glucoside (RC00049)

[Pathways]
* Flavone and flavonol biosynthesis (map00944)

[Enzymes]
* isovitexin beta-glucosyltransferase (EC 2.4.1.106)

[Comment]
* isovitexin beta-glucosyltransferase

[Cross-references]
* RHEA: 19532
